Tetrachlorodibenzodioxin
Ardea herodias, Comparative Toxicogenomics Database, MeSH D013749

Tetrachlorodibenzodioxin results in increased expression of protein:
- CYP1A1, CYP1A5 (PMID 9630459)
